EDDM3B (Homo sapiens): relations recorded in Comparative Toxicogenomics Database
Gene-to-gene relations here were derived automatically, often by joining two papers through a shared chemical. They need not mean that one gene acts on the other.

EDDM3B is affected by Arsenic [PMID 25304211]; CGP 52608 [PMID 28238834]; aflatoxin B1 [PMID 27153756]; benzo[a]pyrene [PMID 27901495]; cadmium atom [PMID 24376830].
EDDM3B is in a complex with RORA.